# opine dehydrogenase
KEGG ortholog K04940
Symbol: odh
EC: 1.5.1.28

Functional classification
- KEGG Orthology (KO) > Not Included in Pathway or Brite > Unclassified: metabolism > Enzymes with EC numbers
- Enzymes > 1. Oxidoreductases > 1.5  Acting on the CH-NH group of donors > 1.5.1  With NAD+ or NADP+ as acceptor > 1.5.1.28  opine dehydrogenase

Cross-references
- GO: 0047129

References
- Dairi T and Asano Y. Cloning, nucleotide sequencing, and expression of an opine dehydrogenase gene from Arthrobacter sp. strain 1C. Appl Environ Microbiol 61:3169-71 (1995) PMID:7487048
